ALG14: pathway-derived functional interactions
Reactome functional interaction network. Organism: Homo sapiens.

ALG14 is functionally linked, without direction, to [same complex] ALG13.